# ACLA-3, ATP-citrate lyase A-3 (Arabidopsis thaliana)

Lipid-related gene in the LIPID MAPS Proteome Database (LMP009880). Gene ID 837466. UniProt O80526.

Synonyms: ATP-citrate lyase A-3; F14J9.9; F14J9_9
Alternate names: ATP-citrate lyase A-3
EC Number: 2.3.3.8
Summary: Encodes subunit A of the heteromeric enzyme ATP citrate lyase (ACL). In animals, ACL is encoded by a single gene; ACL in Arabidopsis is composed of two polypeptides, ACLA (encoded by 3 genes) and ACLB (encoded by 2 genes). The holoenzyme has an A(4)B(4)stoichiometry. Expression of both ACLA and ACLB but not of either of the subunits alone results in ACL activity.
Catalytic Activity: ADP + phosphate + acetyl-CoA + oxaloacetate = ATP + citrate + CoA.
Function: ATP citrate-lyase is the primary enzyme responsible for the synthesis of cytosolic acetyl-CoA, used for the elongation of fatty acids and biosynthesis of isoprenoids, flavonoids and malonated derivatives. May supply substrate to the cytosolic acetyl-CoA carboxylase, which generates the malonyl-CoA used for the synthesis of a multitude of compounds, including very long chain fatty acids and flavonoids. Required for normal growth and development and elongation of C18 fatty acids to C20 to C24 fatty acids in seeds. In contrast to all known animal ACL enzymes having a homomeric structure, plant ACLs are composed of alpha and beta chains (By similarity). {ECO:0000250}.
Similarity: Belongs to the succinate/malate CoA ligase beta subunit family. {ECO:0000305}.
Subcellular Location: Cytoplasm, cytosol {ECO:0000250}.
Subunit: Heterooctamer of 4 alpha and 4 beta chains. {ECO:0000250}.
KEGG pathways: Biosynthesis of secondary metabolites; Citrate cycle (TCA cycle); Metabolic pathways
Reactome pathways: ChREBP activates metabolic gene expression
GO function: ATP binding (IEA); ATP citrate synthase activity (ISS)
GO process: acetyl-CoA biosynthetic process (TAS); lipid metabolic process (IEA)
GO component: citrate lyase complex (ISS); cytosol (IDA)
Domains: ATP-grasp fold, subdomain 2; ATP-grasp fold, succinyl-CoA synthetase-type; Succinyl-CoA synthetase-like